Pathway: acetyl-CoA biosynthesis
Organism: Thermoanaerobacter pseudethanolicus (strain ATCC 33223 / 39E) (Clostridium thermohydrosulfuricum)

Class: Metabolic intermediate biosynthesis

Sub-pathway: acetyl-CoA from acetate
Step 1 of 2: Acetate kinase, gene ackA (Teth39_1295), UniProt B0K9Y6, EC 2.7.2.1
  acetate + ATP = acetyl phosphate + ADP [RHEA:11352]
  Cofactors: Mg(2+), Mn(2+)
  Location: Cytoplasm
  Evidence for the pathway: by sequence model
